Relations between molecules in a Homo sapiens pathway from PathBank.
The pairs below are inferred automatically from reactions and complexes. Any citations are for those, not for the pair itself.

Each of ABCC8, KCND2, KCNE2, KCNH2, KCNIP2 catalyses a step that precedes the step catalysed by ATP1A1, ATP1A2, ATP1A3, ATP1A4, ATP1B1, ATP1B2, ATP1B3, FXYD2 [PMID 2430951, 2477373, 2559024, 2838329, 8798450, 8918259 and 64 more].
ALG10B catalyses a step that precedes the step catalysed by ATP1A1, ATP1A2, ATP1A3, ATP1A4, ATP1B1, ATP1B2, ATP1B3, FXYD2.
Each of ATP1A1, ATP1A2, ATP1A3, ATP1A4, ATP1B1, ATP1B2, ATP1B3, FXYD2 catalyses a step that precedes the step catalysed by CHRNA4, CHRNB2, SCN10A, SCN1B, SCN5A [PMID 1309946, 1325650, 2430951, 2477373, 2559024, 2838329 and 51 more]; SNTA1, SNTB1, SNTB2.
Each of CHRNA4, CHRNB2 catalyses a step that precedes the step catalysed by ATP1A1, ATP1A2, ATP1A3, ATP1A4, ATP1B1, ATP1B2, ATP1B3, FXYD2 [PMID 1309946, 1325650, 2430951, 2477373, 2559024, 2838329 and 51 more].
Each of ABCC8, KCND2, KCNE2, KCNH2, KCNIP2 controls transport of the chemical potassium(1+) [PMID 9023774, 9230439, 9452476, 9831708, 10025409, 10219239 and 51 more].
ALG10B controls transport of the chemical potassium(1+).
Each of CACNA1A, CACNB1, GRIN1, GRIN2A, ORAI1 controls transport of the chemical calcium(2+) [PMID 1309948, 2457808, 2844759, 5961668, 6218823, 8107964 and 49 more].
Each of CACNA1C, CACNA2D2 controls transport of the chemical calcium(2+) [PMID 1309948, 2457808, 2844759, 5961668, 6218823, 7641683 and 63 more].
Each of CACNA1G, CACNA1H, GRIN3A, KCNQ2, KCNQ3, KCNQ4, KCNQ5 controls transport of the chemical calcium(2+).
Each of CHRNA4, CHRNB2 controls transport of the chemical sodium(1+) [PMID 1309946, 1325650, 7720699, 8626462, 8987816, 9037075 and 38 more]; potassium(1+); calcium(2+) [PMID 1309948, 2457808, 2844759, 5961668, 6218823, 8107964 and 49 more].
Each of SCN10A, SCN1B, SCN5A controls transport of the chemical sodium(1+) [PMID 1309946, 1325650, 7720699, 8626462, 8987816, 9037075 and 38 more].
Each of SNTA1, SNTB1, SNTB2 controls transport of the chemical sodium(1+).
Found in complexes with one another: ATP1A1, ATP1A2, ATP1A3, ATP1A4, ATP1B1, ATP1B2, ATP1B3, FXYD2 [PMID 14681455, 18075585, 19542013, 21228272, 25772291, 35803952 and 1 more].
Found in complexes with one another: CACNA1A, CACNA2D2, CACNB1.
Found in complexes with one another: GRIN1, GRIN2A, GRIN3A [PMID 14681455, 18184566, 19793963, 22246434, 24386575, 25556790 and 1 more].
Found in complexes with one another: CHRNA4, CHRNB2 [PMID 12202488].
Found in complexes with one another: KCND2, KCNIP2 [PMID 11747815, 14681455].
Found in complexes with one another: SCN10A, SCN1B.

Genes (36): ABCC8, ALG10B, ATP1A1, ATP1A2, ATP1A3, ATP1A4, ATP1B1, ATP1B2, ATP1B3, CACNA1A, CACNA1C, CACNA1G, CACNA1H, CACNA2D2, CACNB1, CHRNA4, CHRNB2, FXYD2, GRIN1, GRIN2A, GRIN3A, KCND2, KCNE2, KCNH2, KCNIP2, KCNQ2, KCNQ3, KCNQ4, KCNQ5, ORAI1, SCN10A, SCN1B, SCN5A, SNTA1, SNTB1, SNTB2
Small molecules (3): calcium(2+); potassium(1+); sodium(1+)

Pathway: Ethylmorphine Action Pathway